MNXR148097: 1-O-Sinapoyl-beta-D-glucose:(S)-malate O-sinapoyltransferase

Reaction: 1-O-(trans-sinapoyl)-beta-D-glucose + (S)-malate = D-glucose + sinapoyl (S)-malate
Mass and charge balanced.
Compounds:
- 1-O-(trans-sinapoyl)-beta-D-glucose (MNXM1106720; chebi:16546), C17H22O10, charge 0, SMILES COC1=CC(/C=C/C(=O)O[C@@H]2O[C@H](CO)[C@@H](O)[C@H](O)[C@H]2O)=CC(OC)=C1O
- (S)-malate (MNXM1107192; chebi:15589), C4H4O5, charge -2, SMILES O=C([O-])C[C@H](O)C(=O)[O-]
- D-glucose (MNXM1364061; chebi:4167), C6H12O6, charge 0, SMILES OC[C@H]1OC(O)[C@H](O)[C@@H](O)[C@@H]1O
- sinapoyl (S)-malate (MNXM736965; chebi:57426), C15H14O9, charge -2, SMILES COC1=CC(/C=C/C(=O)[O-])=CC(OC)=C1OC(=O)[C@@H](O)CC(=O)[O-]
EC numbers: 2.3.1.92 (sinapoylglucose--malate O-sinapoyltransferase)

The same reaction in each source database:
- MetaCyc 2.3.1.92-RXN: (S)-malate + 1-O-sinapoyl-beta-D-glucose => sinapoyl-(S)-malate + D-glucopyranose
- Rhea 12625: 1-O-(trans-sinapoyl)-beta-D-glucose + (S)-malate = sinapoyl (S)-malate + D-glucose
- ModelSEED rxn02382 (1-O-Sinapoyl-beta-D-glucose:(S)-malate O-sinapoyltransferase; R03323): L-Malate + 1-O-Sinapoyl-beta-D-glucose = D-Glucose + Sinapoyl malate
